A drug

[Properties]
* Formula: C6468H9961N1735O2017S46
* Exact mass: 145682.7366
* Mol weight: 145772.79
* Type: Peptide Monoclonal antibody, bispecific antibody
* Sequence: (Heavy chain) EVQLVESGGG LVQPGGSLRL SCAASGFTFS DYGMHWVRQA PGKGLEWVAY ISSGSYTIYS ADSVKGRFTI SRDNAKNSLY LQMNSLRAED TAVYYCARRA PNSFYEYYFD YWGQGTTVTV SSASTKGPSV FPLAPSSKST SGGTAALGCL VKDYFPEPVT VSWNSGALTS GVHTFPAVLQ SSGLYSLSSV VTVPSSSLGT QTYICNVNHK PSNTKVDKRV EPKSCDKTHT CPPCPAPEFE GGPSVFLFPP KPKDTLMISR TPEVTCVVVD VSHEDPEVKF NWYVDGVEVH NAKTKPREEQ YNSTYRVVSV LTVLHQDWLN GKEYKCKVSN KALPASIEKT ISKAKGQPRE PQVCTLPPSR EEMTKNQVSL SCAVKGFYPS DIAVEWESNG QPENNYKTTP PVLDSDGSFF LVSKLTVDKS RWQQGNVFSC SVMHEALHNH YTQKSLSLSP GK (heavy chain) QVQLVESGGG VVQPGRSLRL SCAASGFTFS SYAMHWVRQA PGKGLEWVAV ISYAGEVKYY ADSVKGRFTI SRDNSKNTLY LQMNSLRAED TAVYYCARDP LPLHYYGMDV WGQGTTVTVS SASTKGPSVC PLAPSSKSTS GGTAALGCLV KDYFPEPVTV SWNSGALTSG VHTFPAVLQS SGLYSLSSVV TVPSSSLGTQ TYICNVNHKP SNTKVDKRVE PKSVDKTHTC PPCPAPEFEG GPSVFLFPPK PKDTLMISRT PEVTCVVVDV SHEDPEVKFN WYVDGVEVHN AKTKPREEQY NSTYRVVSVL TVLHQDWLNG KEYKCKVSNK ALPASIEKTI SKAKGQPREP QVYTLPPCRE EMTKNQVSLW CLVKGFYPSD IAVEWESNGQ PENNYKTTPP VLDSDGSFFL YSKLTVDKSR WQQGNVFSCS VMHEALHNHY TQKSLSLSPG K (Light chain) QIVLTQSPAT LSLSPGERAT LSCSASSKHT NLYWSRHMYW YQQKPGQAPR LLIYLTSNRA TGIPARFSGS GSGTDFTLTI SSLEPEDFAV YYCQQWSSNP FTFGQGTKLE IKRTVAAPSV FIFPPSDEQL KSGTASVVCL LNNFYPREAK VQWKVDNALQ SGNSQESVTE QDSKDSTYSL SSTLTLSKAD YEKHKVYACE VTHQGLSSPV TKSFNRGEC (light chain) QSVLTQPPSA SGTPGQRVTI SCSGSSSNIG RRPVNWYQQL PGTAPKLLIY SQNQRPSGVP DRFSGSQSGT SASLAISGLQ SEDEADYFCA VWDDIGRVLQ LGGGTQLTVL GQPKAAPSVT LFPPCSEELQ ANKATLVCLI SDFYPGAVTV AWKADSSPVK AGVETTTPSK QSNNKYAASS YLSLTPEQWK SHRSYSCQVT HEGSTVEKTV APTEVS (disulfide bridge: H22-H96, H149-H205, H225-L219, H231-h230, H234-h233, H266-H326, H354-h358, H372-H430, h22-h96, h130-l125, h148-h204, h265-h325, h371-h429, L23-L93, L139-L199, l22-l89, l138-l197)

[Efficacy]
* Antineoplastic, Immune checkpoint inhibitor

[Targets]
* PDCD1 (PD1, CD279)
* TIGIT

[Pathways of the targets]
* Cell adhesion molecules (hsa04514)
* T cell receptor signaling pathway (hsa04660)
* PD-L1 expression and PD-1 checkpoint pathway in cancer (hsa05235)

[Class]
* Antineoplastic
* DG02938  Immune checkpoint inhibitor

This drug is Rilvegostomig (USAN/INN).
KEGG drug D12764

[Classification]
* Drug groups > Antineoplastic > DG02938  Immune checkpoint inhibitor
* Target-based classification of drugs > Cell surface molecules and ligands > Other cell surface molecules > Immune checkpoints > PDCD1 (PD1, CD279)
* Target-based classification of drugs > Cell surface molecules and ligands > Other cell surface molecules > Immune checkpoints > TIGIT

[Cross-references]
* CAS: 2640305-01-5
* PubChem: 497621177
